CUGBP Elav-like family member 2 (gene CELF2, UniProt O95319, HMDBP10768, locus 10p13); also called Bruno-like protein 3, CELF-2, CUG triplet repeat RNA-binding protein 2, CUG-BP- and ETR-3-like factor 2, CUG-BP2, ELAV-type RNA-binding protein 3, ETR-3, Neuroblastoma apoptosis-related RNA-binding protein, RNA-binding protein BRUNOL-3, hNAPOR

Organism: Homo sapiens
Location: Nucleus; Cytoplasm
General function: Involved in nucleotide binding
Specific function: RNA-binding protein implicated in the regulation of several post-transcriptional events. Involved in pre-mRNA alternative splicing, mRNA translation and stability. Mediates exon inclusion and/or exclusion in pre-mRNA that are subject to tissue-specific and developmentally regulated alternative splicing. Specifically activates exon 5 inclusion of TNNT2 in embryonic, but not adult, skeletal muscle. Activates TNNT2 exon 5 inclusion by antagonizing the repressive effect of PTB. Acts as both an activator and repressor of a pair of coregulated exons:promotes inclusion of the smooth muscle (SM) exon but exclusion of the non-muscle (NM) exon in actinin pre-mRNAs. Promotes inclusion of exonS 21 and exclusion of exon 5 of the NMDA receptor R1 pre- mRNA. Involved in the apoB RNA editing activity. Increases COX2 mRNA stability and inhibits COX2 mRNA translation in epithelial cells after radiation injury. Modulates the cellular apoptosis program by regulating COX2-mediated prostaglandin E2 (PGE2) expression. Binds to (CUG)n triplet repeats in the 3'-UTR of transcripts such as DMPK. Binds to the muscle-specific splicing enhancer (MSE) intronic sites flanking the TNNT2 alternative exon 5. Binds preferentially to UG-rich sequences, in particular UG repeat and UGUU motifs. Binds to apoB mRNA, specifically to AU-rich sequences located immediatly upstream of the edited cytidine. Binds AU-rich sequences in the 3'-UTR of COX2 mRNA. Binds to an intronic RNA element responsible for the silencing of exon 21 splicing. Binds to (CUG)n repeats
Domains: RRM_1 (PF00076)

Associated metabolites:
Cytidine; Prostaglandin E2

Gene Ontology:
Function: rna binding; binding; nucleic acid binding; nucleotide binding

References:
PMID 14702039, PMID 15489334, PMID 19608861, PMID 15164054, PMID 9858671, PMID 10524244, PMID 10893231, PMID 11414768, PMID 8948631, PMID 11577082, PMID 11158314, PMID 11931771, PMID 12649496, PMID 14973222, PMID 15657417, PMID 15894795, PMID 16862542